Tomm5 (MGI:MGI:1915762)
Organism: Mus musculus
Type: Gene Ontology causal activity model

Other statements:
- Tomm5 (located in mitochondrion) [PMID 18614015]